# GP1BA-VWF complex

Organism: Homo sapiens
Source: CORUM
Cell line: in vitro
Purification: coimmunoprecipitation
Reference: PMID 7887899

von Willebrand factor (vWF) is a multimeric plasma protein that mediates the adhesion of platelets to vascular subendothelium exposed to flowing blood as a consequence of tissue damage. During this phenomenon exposed vessel-wall extracellular matrix collagens interact with circulating vWF. Subsequently, at sufficiently elevated shear forces, collagen-bound vWF interacts with the glycoprotein lb (GPIb) receptor located on circulating platelets.

Subunits (2):
- VWF (von Willebrand factor): von Willebrand factor; 1 copies
- GP1BA (glycoprotein Ib platelet subunit alpha): Platelet glycoprotein Ib alpha chain; 1 copies

Synonyms: vWF-GPIb complex
Functions: regulation of blood coagulation
